1,4-glucarolactone (cpd34975) in ModelSEED biochemistry

formula C6H7O7, charge -1, mass 191.117; SMILES O=C([O-])C(O)[C@H]1OC(=O)[C@H](O)[C@H]1O; InChIKey XECPAIJNBXCOBO-YDQMYBSPSA-M

Synonyms: D-glucaro-1,4-lactone; glucaro-1,4-lactone

MetaCyc CPD-17141

Formed in:
- 1,5-glucarolactone <=> 1,4-glucarolactone (rxn43756)
Consumed in:
- H2O + 1,4-glucarolactone => H+ + Glucarate (rxn41946)
- 1,4-glucarolactone => H+ + 5-Dehydro-4-deoxy-D-glucarate (rxn42742, EC 5.5.1.27)